A compound

Properties:
* Formula: C21H27NO11
* Exact mass: 469.1584
* Mol weight: 469.4392

Reactions:
* UDP-L-arabinose + Indole-3-acetyl-myo-inositol <=> UDP + this compound (R04335, EC 2.4.2.34)

Name of this compound: Indol-3-ylacetyl-myo-inositol L-arabinoside
KEGG compound C04611

Cross-references:
* PubChem: 7202
* ChEBI: 182518 28071
* NIKKAJI: J2.752.230K
